Category: Hereditary spastic paraplegia
Organism: Homo sapiens
Source: UniProt keyword, keyword

Members (73):
ABHD16A, ALDH18A1, AMFR, AMPD2, AP4B1, AP4E1, AP4M1, AP4S1, AP5Z1, ARL6IP1, ATL1, ATP13A2, ATP5MC3, B4GALNT1, BSCL2, C19orf12, CAPN1, CPT1C, CYP2U1, CYP7B1, DDHD1, DDHD2, DSTYK, ENTPD1, ERLIN1, ERLIN2, FA2H, FARS2, FICD, GBA2, GJC2, HACE1, HPDL, HSPD1, IBA57, KIDINS220, KIF1A, KIF5A, KLC2, KPNA3, L1CAM, MAG, MARS1, MTRFR, NFU1, NIPA1, NT5C2, PCYT2, PI4KA, PLP1
PNPLA6, REEP1, REEP2, RNF170, RTN2, SELENOI, SLC33A1, SPART, SPAST, SPG11, SPG21, SPG7, SPTAN1, SPTSSA, TECPR2, TFG, TMEM63C, UBAP1, UCHL1, VPS37A, WASHC5, ZFYVE26, ZFYVE27